DROSHA (drosha, ribonuclease type III)
Signalling relations curated in SPIKE. Organism: Homo sapiens.

- Member of: Drosha (large) (complex); Drosha (small) (complex)
- Interacts with: NCK1 [PMID 17474147]; DGCR8 (Y2H) [PMID 15574589, 17145710]; GRB2 [PMID 17474147]; BCL6 (Y2H) [PMID 17145710]; ZNF512B (Y2H) [PMID 15231748]